Organism: Homo sapiens
Source: CollecTRI
Content: signed transcription factor to target gene interactions collected from curated and text-mined resources

Activated targets (1):
- SPHK1 (sphingosine kinase 1): SIGNOR; PMID 24759103

Repressed targets (1):
- TGFBR2 (transforming growth factor beta receptor 2): ExTRI, SIGNOR, TRRUST; PMID 19088080

Targets with no sign in the literature, counted as activated by default (2):
- FGFR1 (fibroblast growth factor receptor 1): ExTRI; PMID 24759103
- FOXP3 (forkhead box P3): IntAct; PMID 25750932

Transcription factor: KLF14 (KLF transcription factor 14)
